Pantothenate and CoA biosynthesis in Chlamydomonas reinhardtii
Subsystem of iRC1080, a genome-scale metabolic model of Chlamydomonas reinhardtii. It holds 21 reactions and 18 genes.

1. 2-dehydropantoate formaldehyde-lyase (3-methyl-2-oxobutanoate-forming) (2DHPFALDL), EC 4.1.2.12, 2.1.2.11
   2-Dehydropantoate <-> 3-Methyl-2-oxobutanoate + Formaldehyde  (cytosol)
   Genes: CRv4_Au5_s12_g3245_t1

2. CoA:apo-[acyl-carrier-protein] pantetheinephosphotransferase, cytosol (ACPS1_1), EC 2.7.8.7
   Apoprotein + CoA <-> Acyl carrier protein + Adenosine 3',5'-bisphosphate  (cytosol)
   Genes: CRv4_Au5_s1_g1339_t1 and CRv4_Au5_s13_g4608_t1

3. CoA:apo-[acyl-carrier-protein] pantetheinephosphotransferase, chloroplast (ACPS1h), EC 2.7.8.7
   Apoprotein + CoA <-> Acyl carrier protein + Adenosine 3',5'-bisphosphate  (chloroplast)
   Genes: CRv4_Au5_s1_g1339_t1 and CRv4_Au5_s13_g4608_t1

4. ATP:pantothenoyl-L-cysteine 4'-phosphotransferase (APCPT), EC 2.7.1.33
   ATP + N-Pantothenoylcysteine -> N-((R)-4-Phosphopantothenoyl)-L-cysteine + ADP + H+  (cytosol)
   Genes: CRv4_Au5_s13_g4514_t1 or CRv4_Au5_s13_g4889_t1

5. Phosphopantothenoylcysteine decarboxylase (PPCDC), EC 4.1.1.36
   N-((R)-4-Phosphopantothenoyl)-L-cysteine + H+ -> CO2 + Pantetheine 4'-phosphate  (cytosol)
   Genes: CRv4_Au5_s10_g122_t1

6. ATP:pantetheine-4'-phosphate adenylyltransferase (APPAT), EC 2.7.7.3
   ATP + 2 H+ + Pantetheine 4'-phosphate <-> Dephospho-CoA + Diphosphate  (cytosol)
   Genes: CRv4_Au5_s13_g4872_t1

7. Dephospho-CoA kinase (DPCOAK), EC 2.7.1.24
   ATP + Dephospho-CoA -> ADP + CoA + H+  (cytosol)
   Genes: CRv4_Au5_s10_g369_t1 or CRv4_Au5_s13_g4785_t1

8. ATP:pantetheine 4'-phosphotransferase (APNPT), EC 2.7.1.34, 2.7.1.33
   ATP + Pantetheine -> ADP + H+ + Pantetheine 4'-phosphate  (cytosol)
   Genes: CRv4_Au5_s13_g4514_t1 or CRv4_Au5_s13_g4889_t1

9. Pantothenate kinase (PNTK), EC 2.7.1.33
   ATP + (R)-Pantothenate -> D-4'-Phosphopantothenate + ADP + H+  (cytosol)
   Genes: CRv4_Au5_s13_g4514_t1 or CRv4_Au5_s13_g4889_t1

10. 4'-Phosphopantothenate:L-cysteine ligase (PPNCL3), EC 6.3.2.5
   D-4'-Phosphopantothenate + ATP + L-Cysteine -> N-((R)-4-Phosphopantothenoyl)-L-cysteine + AMP + H+ + Diphosphate  (cytosol)
   Genes: CRv4_Au5_s1_g1928_t1

11. Phosphopantothenate-cysteine ligase (PPNCL2), EC 6.3.2.5
   D-4'-Phosphopantothenate + CTP + L-Cysteine -> N-((R)-4-Phosphopantothenoyl)-L-cysteine + CMP + H+ + Diphosphate  (cytosol)
   Genes: CRv4_Au5_s1_g1928_t1

12. Valine transaminase  mitochondiral (VALTAim), EC 2.6.1.42, 2.6.1.6
   2-Oxoglutarate + L-Valine <-> 3-Methyl-2-oxobutanoate + L-Glutamate  (mitochondria)
   Genes: CRv4_Au5_s10_g799_t1 or CRv4_Au5_s5_g12259_t1

13. 5,10-Methylenetetrahydrofolate:3-methyl-2-oxobutanoate hydroxymethyltransferase (MTMOHT), EC 2.1.2.11
   3-Methyl-2-oxobutanoate + H2O + 5,10-Methylenetetrahydrofolate -> 2-Dehydropantoate + 5,6,7,8-Tetrahydrofolate  (mitochondria)
   Genes: CRv4_Au5_s12_g3245_t1

14. 2 dehydropantoate 2 reductase  mitochondrial (DPRm), EC 1.1.1.169
   2-Dehydropantoate + H+ + NADPH <-> NADP+ + (R)-Pantoate  (mitochondria)
   Genes: CRv4_Au5_s3_g10421_t1

15. Pantoate:beta-alanine ligase (AMP-forming) (PBALm), EC 6.3.2.1
   Beta-Alanine + ATP + (R)-Pantoate -> AMP + 3 H+ + (R)-Pantothenate + Diphosphate  (mitochondria)
   Genes: CRv4_Au5_s2_g8605_t2

16. Pantoate:NADP+ 2-oxidoreductase, nucleus (PNORn), EC 1.1.1.169
   NADP+ + (R)-Pantoate <-> 2-Dehydropantoate + H+ + NADPH  (nucleus)
   Genes: CRv4_Au5_s3_g10421_t1

17. Pyruvate:pyruvate acetaldehydetransferase (decarboxylating), chloroplast (PPATDh), EC 2.2.1.6
   H+ + 2 Pyruvate -> (S)-2-Acetolactate + CO2  (chloroplast)
   Genes: CRv4_Au5_s23_g9893_t1 and CRv4_Au5_s29_g10106_t1

18. 2,3-Dihydroxy-3-methylbutanoate:NADP+ oxidoreductase (isomerizing), chloroplast (DMORh), EC 1.1.1.86, 1.1.1.383
   (S)-2-Acetolactate + H+ + NADPH -> (R)-2,3-Dihydroxy-3-methylbutanoate + NADP+  (chloroplast)
   Genes: CRv4_Au5_s10_g343_t1

19. Acetolactate synthase  mitochondrial (ACLSm), EC 2.2.1.6
   H+ + 2 Pyruvate -> (S)-2-Acetolactate + CO2  (mitochondria)
   Genes: CRv4_Au5_s23_g9893_t1 and CRv4_Au5_s29_g10106_t1

20. Acetohydroxy acid isomeroreductase  mitochondrial (KARA1im), EC 1.1.1.86, 1.1.1.383
   (S)-2-Acetolactate + H+ + NADPH -> (R)-2,3-Dihydroxy-3-methylbutanoate + NADP+  (mitochondria)
   Genes: CRv4_Au5_s10_g343_t1

21. Dihydroxy acid dehydratase  2 3 dihydroxy 3 methylbutanoate   mitochondrial (DHAD1m), EC 4.2.1.9
   (R)-2,3-Dihydroxy-3-methylbutanoate -> 3-Methyl-2-oxobutanoate + H2O  (mitochondria)
   Genes: CRv4_Au5_s4_g11753_t1

Genes: CRv4_Au5_s12_g3245_t1, CRv4_Au5_s1_g1339_t1, CRv4_Au5_s13_g4608_t1, CRv4_Au5_s10_g369_t1, CRv4_Au5_s13_g4785_t1, CRv4_Au5_s13_g4514_t1, CRv4_Au5_s13_g4889_t1, CRv4_Au5_s13_g4872_t1, CRv4_Au5_s10_g799_t1, CRv4_Au5_s5_g12259_t1, CRv4_Au5_s10_g122_t1, CRv4_Au5_s4_g11753_t1, CRv4_Au5_s10_g343_t1, CRv4_Au5_s2_g8605_t2, CRv4_Au5_s3_g10421_t1, CRv4_Au5_s23_g9893_t1, CRv4_Au5_s29_g10106_t1, CRv4_Au5_s1_g1928_t1